Epigenetic and DNA Repair regulators combined with PD‐1/PD‐L1 inhibitors in GC immunotherapy
Current Advances and Future Directions for Sensitizing Gastric Cancer to Immune Checkpoint Inhibitors. Wenke Li, et al. Cancer Med. 2025 Jul;14(14). PMC12277934, F2

Mechanisms of epigenetic and DNA Repair regulators combined with PD‐1/PD‐L1 inhibitors in GC immunotherapy. This figure illustrates how epigenetic and DNA repair regulators potentiate PD‐1/PD‐L1 inhibitor efficacy in GC through distinct molecular mechanisms: (1) PARPi: PARPi induce DNA damage, leading to the accumulation and cytosolic leakage of DNA fragments in tumor cells. This activates the cGAS‐STING innate immune pathway, resulting in the release of type I interferons, CCL5, and CXCL10. Concurrently, NF‐κB activation triggers the secretion of pro‐inflammatory cytokines and chemokines (IL‐6, IL‐8, CCL2, MCP‐2, MIP‐1α). These events collectively promote an inflamed TME characterized by increased CD8+ T‐cell infiltration and activity, reduced MDSCs and Tregs, and polarization of macrophages from M2 to M1 phenotype. Additionally, PARPi can induce ICD, leading to the release of tumor neoantigens and enhanced antigen presentation. (2) HDACi: HDACi inhibit histone deacetylation, leading to a more open chromatin structure that facilitates the re‐expression of “silenced” immune‐related genes. This results in upregulation of MHC‐I molecules on tumor cells, enhancing antigen presentation. Furthermore, HDACi can promote the release of IFN‐γ, IL‐2, CCL9, and CXCL10, thereby boosting CD8+ T‐cell infiltration and activity. (3) Anti‐LSD1: LSD1 inhibitors act by inhibiting histone demethylation. A key immunomodulatory effect relevant to ICI synergy is their ability to reduce the release of PD‐L1‐containing exosomes from tumor cells. By diminishing this exosome‐mediated transfer of immunosuppressive PD‐L1 to other cells, LSD1 inhibitors can help restore T‐cell responsiveness and function. Created in https://BioRender.com. CCL2, Chemokine (C‐C motif) Ligand 2; CCL5, Chemokine (C‐C motif) Ligand 5; CCL9, Chemokine (C‐C motif) Ligand 9; cGAS‐STING, cyclic GMP‐AMP Synthase/Stimulator of Interferon Genes (pathway); CXCL10, Chemokine (C‐X‐C motif) Ligand 10; HDACi, Histone Deacetylase inhibitors; ICD, Immunogenic Cell Death; LSD1, Lysine‐Specific Demethylase 1; MCP‐2, Monocyte Chemoattractant Protein‐2; MIP‐1α, Macrophage Inflammatory Protein‐1 alpha; PARPi, Poly (ADP‐ribose) Polymerase inhibitors

Candidate Homo sapiens genes, from OCR of the figure and alias matching: CCL5, IL6, IL2, CCL2
